Protein complexes predicted from mass spectrometry experiments, hu.MAP 3.0, confidence level 3 of 6 (1 is the highest)
Organism: Homo sapiens

Complex 08200.1: IQGAP2, PTRHD1, MUC16, ANLN
Complex 08201.1: IFRD1, GPR17, DOP1A
Complex 08202.1: UBE2D3, UBE2D2, RNF25, OTUB1, UBE2E2, UBE2D4
Complex 08203.1: PHLPP1, EFNB1, PLEKHN1
Complex 08204.1: ZNF724, ZNF460, ZNF480, ZNF714
Complex 08205.1: ABLIM1, PPP1R12A, COBL, TPM1, MYL6B, CDC42, TPM4, SPECC1L, ARHGAP11A, MPRIP, LMO7, LRCH3, DOCK7, ARHGEF17, RAI14, CGN, PPP1R9A
Complex 08206.1: SLC12A8, P2RY8, HYCC1
Complex 08207.1: HLA-E, OGFOD3
Complex 08208.1: TARS2, HDHD5
Complex 08209.1: PLXNA2, KLK2, CNGB3, TLL2
Complex 08210.1: PLA2G10, TDP2, G6PD, ZSWIM7
Complex 08211.1: PCDHB2, PCDHGB2
Complex 08212.1: NKAPL, NKAP
Complex 08213.1: MT2A, PLEKHG6, PCDHGA8, PCDHGA5
Complex 08214.1: RTN2, CYB5R3, ARL6IP1, SVOPL, RTN4
Complex 08215.1: ZNF212, ZNF777
Complex 08216.1: PDHX, PDHA1, DLAT, PDHB, STAT5B, PDK1, PDK2, PDK3
Complex 08217.1: BBOX1, CASP2, AZI2
Complex 08218.1: P2RX6, F2, TTR, HRG, KLK9
Complex 08219.1: EDC4, DCP2, MARF1
Complex 08220.1: U2SURP, HTATSF1, RBM10, CHERP, PCNP, CCDC124, RBM17, TRIR, SCAF8
Complex 08221.1: CYP4F3, TM4SF20, ATP23
Complex 08222.1: SIPA1L1, SIPA1L3, SRGAP2, DENND2B, ERC1, SIPA1
Complex 08223.1: MT-CYB, UQCRH, UQCRC2, UQCR10
Complex 08224.1: OR6C70, APOL1, KLK10, PGLYRP1, DYSF, HP, HPR, SERPINA3, C3, C5, APOA1, APOC1, FGA, FGG, GC, TF, SERPIND1, PTPRC, P0C0L5, NCF2, PADI2
Complex 08225.1: PLD2, DNAJA2, AHR, RADX, SQOR
Complex 08226.1: KPNA3, KPNA4, RANBP1, KPNA2, B2M, SUMO1, KPNB1, DLGAP5, CDCA2, POM121, KIFC1
Complex 08227.1: PCDHGA12, PCDHB14, PCDHGB7, PCDHGB6, PCDHGA10, PCDHA9, PCDHA11
Complex 08228.1: PAX3, SKAP1
Complex 08229.1: ZBTB43, ZIC2, TTC23, RAI1, NAGK
Complex 08230.1: RBM17, SCAF8
Complex 08231.1: OR2A4, UBL3, HPGD, EPHX2, PTK6, CYB5R2, TPRG1, KCTD4, SLC6A14
Complex 08232.1: HSD17B2, TMEM109, GDE1
Complex 08233.1: SARNP, THOC5, THOC7, ALKBH5, CCDC9B, C19orf47, THOC1, RBM27
Complex 08234.1: PLPP3, TNFRSF10C, CD81, TMEM94, SLC29A4, STEAP2, TMEM47, TMEM175, SLC26A6, LHFPL6
Complex 08235.1: ZNF3, PRKCI, PARD6A
Complex 08236.1: RABEP1, C1orf122, CEP192, RABEP2
Complex 08237.1: ZNF16, ZNF184, PPAN
Complex 08238.1: FAM25A, OR2A4, UBL3, CYB5A, C8A, STS, PLA2G4B, HPGD, ENDOU, CCR1, EPHX2, SPRR2A, INPP1, AMPD3, HMGCS1, PTK6, PMVK, YOD1, CYB5R2, CC2D1A, TPRG1, Q71DI3, FCHSD1, KCTD4, TMEM40, PGM2, RDH12, EPHX3, CWH43, PLCXD1, RNF115
Complex 08239.1: UTP14A, PNO1
